Automatic matches of the figure's words to Homo sapiens gene names (unchecked): RHEB, BNIP3, ULK1, ATG13, ATG101, ATG14
Automatic matches of the figure's words to Mus musculus gene names (unchecked): Hif1a, Rheb, Bnip3, Ulk1, Atg13, Atg101, Atg14

Caption: Core mechanisms of autophagy initiation in ischemic stroke. Energy failure could activate AMPK and inhibit mTORC1, which subsequently phosphorylates ULK1 and leads to ULK1 activation. Hypoxia promotes the production and release of HIF-1, which promotes the expression of BNIP3 that can mediate the dissociation of beclin-1 and Bcl-2. ULK1 activation and beclin-1 release can promote the formation of the PtdIns3K complexes and the ULK1-Atg13-FIP200 complexes that are both essential for autophagy initiation. NF-κB can also mediate autophagy initiation through p53 signaling pathway. Excessive excitotoxity prevents the fusion of autophagosomes and lysosomes, thereby inhibiting autophagic flux
Paper: The dual roles of autophagy and the GPCRs-mediating autophagy signaling pathway after cerebral ischemic stroke. Weichen Hou, et al. Mol Brain. 2022;15:14. PMC8812204, F1
Pathway figure: Dual roles of autophagy and the GPCRs-mediating autophagy signaling pathway after cerebral ischemic stroke
